Relations of Homo sapiens MIR8083 in Comparative Toxicogenomics Database, through Pathway Commons

MIR8083 is affected by Aflatoxin B2 alpha [PMID 30157460]; triclosan [PMID 30510588].